Organism: Escherichia coli K-12 MG1655
Source: RegulonDB 14.5
Location: 2630958-2634070, reverse strand
Promoter sequences: the transcription start is the capital letter

Genes in order:
1. guaB (b2508): inosine 5'-monophosphate dehydrogenase
2. guaA (b2507): GMP synthetase

Transcription units:
- guaB, guaA, from promoter guaBp (sigma70), start -37 from guaB, sequence agcaagcattttttgcaaaaaggggtagatgcaatcggttacgctctgtataatgccgcgGcaatatttattaaccactct; activated by CRP-cyclic-AMP; repressed by DnaA-ATP, PurR-hypoxanthine, Fis; ends at a mapped terminator. Strong evidence, PMID 10856643, 222730, 4353875, 787758, 1736096, 23563322.

Operon: guaBA
